# manganese/zinc/iron transport system permease protein
KEGG ortholog K11708
Symbol: troC, mntC, znuB

Pathways:
ABC transporters (map02010)

Functional classification:
KEGG Orthology (KO) > Brite Hierarchies > Protein families: signaling and cellular processes > Transporters
Transporters > ABC transporters, prokaryotic type > Metallic cation, iron-siderophore and vitamin B12 transporters > Manganese/zinc/iron transporter

Genes in model organisms:
Bacillus subtilis subsp. subtilis 168: mntC

Cross-references:
COG: COG1108
TC: 3.A.1.15.8 3.A.1.15.12

References:
Hazlett KR et al. The Treponema pallidum tro operon encodes a multiple metal transporter, a zinc-dependent transcriptional repressor, and a semi-autonomously expressed phosphoglycerate mutase. J Biol Chem 278:20687-94 (2003) doi:10.1074/jbc.M300781200
Desrosiers DC et al. The general transition metal (Tro) and Zn2+ (Znu) transporters in Treponema pallidum: analysis of metal specificities and expression profiles. Mol Microbiol 65:137-52 (2007) doi:10.1111/j.1365-2958.2007.05771.x
Que Q and Helmann JD. Manganese homeostasis in Bacillus subtilis is regulated by MntR, a bifunctional regulator related to the diphtheria toxin repressor family of proteins. Mol Microbiol 35:1454-68 (2000) doi:10.1046/j.1365-2958.2000.01811.x
